Organism: Ovis aries
Source: Phospho.ELM

Substrates and sites (1):
- P29361: T232 RDNLTLWTSDTQGDEAEAGEG; PMID 9360956

Kinase or kinase group: CK1 group
